TRIM21: pathway-derived functional interactions
Reactome functional interaction network. Organism: Homo sapiens.

TRIM21 acts on [catalysis, same complex, shared input] UBE2A.
TRIM21 acts on [catalysis] SQSTM1.
TRIM21 acts on and is acted on by [catalysis, same complex, shared input] RPS27A, UBA52, UBB, UBC.
TRIM21 acts on and is acted on by [catalysis, shared input] BTRC, CCNF, CUL1, DTX3L, FBXL12, FBXL13, FBXL14, FBXL15, FBXL16, FBXL18, FBXL19, FBXL20, FBXL21P, FBXL22, FBXL3, FBXL4, FBXL5, FBXL7, FBXL8, FBXO10, FBXO11, FBXO15, FBXO17, FBXO2, FBXO21, FBXO22, FBXO27, FBXO30, FBXO31, FBXO32, FBXO4, FBXO40, FBXO41, FBXO44, FBXO6, FBXO7, FBXO9, FBXW10, FBXW11, FBXW12, FBXW2, FBXW4, FBXW5, FBXW7, FBXW8, FBXW9, HECTD2, HERC5, HERC6, HUWE1, LMO7, LONRF1, MIB2, MYLIP, NEDD4L, RBBP6, RBCK1, RBX1, RLIM, RNF114, RNF115, RNF144B, RNF19A, RNF19B, RNF213, RNF217, SIAH1, SIAH2, SKP1, SKP2, SMURF2, SPSB1, TRIM36, TRIM69, TRIP12, UBR2, UNKL, WSB1, ZNRF1, ZNRF2.
TRIM21 is acted on by [expression control] STAT1.
TRIM21 is functionally linked, without direction, to [catalysis, inhibition, same complex, shared input] DDX41.